MNXR201052: phytol O-acyltransferase

Reaction: a fatty acid phytyl ester (MNXM1135362) + CoA (MNXM727276) = a fatty acyl-CoA (MNXM1371183) + phytol (MNXM2712)
Not balanced or not checked.
Compounds:
- a fatty acid phytyl ester (MNXM1135362; chebi:177021), C21H39O2*, charge 0, SMILES [*]C(=O)OC/C=C(\C)CCC[C@H](C)CCC[C@H](C)CCCC(C)C
- CoA (MNXM727276; chebi:57287), C21H32N7O16P3S, charge -4, SMILES CC(C)(COP(=O)([O-])OP(=O)([O-])OC[C@H]1O[C@@H](N2C=NC3=C2N=CN=C3N)[C@H](O)[C@@H]1OP(=O)([O-])[O-])[C@@H](O)C(=O)NCCC(=O)NCCS
- a fatty acyl-CoA (MNXM1371183; chebi:77636), C22H31N7O17P3S*, charge -4, SMILES [*]C(=O)SCCNC(=O)CCNC(=O)[C@H](O)C(C)(C)COP(=O)([O-])OP(=O)([O-])OC[C@H]1O[C@@H](N2C=NC3=C2N=CN=C3N)[C@H](O)[C@@H]1OP(=O)([O-])[O-]
- phytol (MNXM2712; chebi:17327), C20H40O, charge 0, SMILES C/C(=C\CO)CCC[C@H](C)CCC[C@H](C)CCCC(C)C
EC numbers: 2.3.1.314 (phytol O-acyltransferase)

The same reaction in each source database:
- Rhea 68128: phytol + a fatty acyl-CoA = a fatty acid phytyl ester + CoA
